EC 2.7.1.33: pantothenate kinase (BRENDA) (part 2 of 6)
Names used in Homo sapiens: PanK2 [Johnson 2004, Zhang 2006, Kotzbauer 2005, Hartig 2006, Leonardi 2007a, Chan 2008, Kazek 2007, Schneider 2007, Saleheen 2007, Wong 2007, Subramanian 2016]; pantothenate kinase 2 [Johnson 2004, Zhang 2006, Kotzbauer 2005, Leonardi 2007a, Leonardi 2007b, Chan 2008, Schneider 2007, Subramanian 2016]; hPANK2 [Leonardi 2007b, Subramanian 2016]; PanK1alpha [Hong 2007]; PanK3 [Hong 2007, Subramanian 2016, Yao 2019]; PanK [Wilfred 2007, Subramanian 2016]; pantothenate kinase-2 [Wu 2009, Doi 2009]; PanK1b (isoform) [Leonardi 2010a]; PanK2 (isoform) [Leonardi 2010a]; PanK3 (isoform) [Leonardi 2010a]; hPanK1 [Subramanian 2016]; hPanK3 [Subramanian 2016]; PanK1 [Subramanian 2016]; pantothenate kinase 1 [Subramanian 2016]; pantothenate kinase 3 [Subramanian 2016]; HsPANK3 [Yao 2019]; HsPANK4 [Yao 2019]; PanK4 [Yao 2019]

Protein in Escherichia coli: studied in [Brown 1959, Yun 2000, Virga 2006, Spry 2008, Chetnani 2009, Ogata 2016]; K-12 strains UB 1005, SJ16, DV1 [Vallari 1987]; coaA (P0A6I3) [Rock 2003, Das 2006, Awuah 2014]; coaA (P0A6I3) (gene coaA) [Ivey 2004]; K12 strain ts9 [Chen 2006]
Reaction and mechanism in Escherichia coli: ATP + (R)-pantothenate = ADP + (R)-4'-phosphopantothenate (active site structure, mechanism, pantothenate binding site structure, the reaction proceeds by a concerted mechanism that involves a dissociative transition state, although the negative charge neutralization of the gamma-phosphate by Arg243, Lys101, and Mg2+ coupled with hydrogen bonding of the C1 of pantothenate to Asp127 suggests different interpretations of the phosphoryl transfer mechanism of pantothenate kinase) [Ivey 2004]
Natural substrates and products in Escherichia coli: ATP + D-pantothenate -> ADP + D-4'-phosphopantothenate [Brown 1959]; ATP + D-pantothenate -> ADP + D-4'-phosphopantothenate (first and rate-controlling reaction of CoA-biosynthesis) [Vallari 1987]; ATP + (R)-pantothenate -> ADP + (R)-4'-phosphopantothenate (first step in coenzyme A biosynthesis) [Virga 2006]; ATP + (R)-pantothenate -> ADP + (R)-4'-phosphopantothenate (first step in coenzyme A biosynthesis, the enzyme has a regulatory function in the pathway) [Ivey 2004]; ATP + pantothenate -> ADP + (R)-4'-phosphopantothenate (first step of the pathway from pantothenate to CoA. The activity of this protein is tightly regulated by CoA feedback inhibition, both in vitro and in vivo) [Spry 2008]; ATP + (R)-pantothenate -> ADP + (R)-4'-phosphopantothenate [Awuah 2014, Ogata 2016]
Substrates and products in Escherichia coli: ATP + (R)-pantothenate -> ADP + (R)-4'-phosphopantothenate [Vallari 1987, Virga 2006, Das 2006, Chen 2006]; ATP + D-pantothenate -> ADP + D-4'-phosphopantothenate (poor phosphate donor: alpha,beta-methyleneadenosine 5'-triphosphate) [Vallari 1987]; ATP + D-pantothenate -> ADP + D-4'-phosphopantothenate (transfers the gamma-phosphate of ATP to pantothenate) [Vallari 1987]; GTP + pantothenate -> GDP + D-4'-phosphopantothenate (phosphorylation at 20% the rate of ATP) [Vallari 1987]; ATP + D-pantothenate -> ADP + D-4'-phosphopantothenate [Yun 2000]; ATP + (R)-pantothenate -> ADP + (R)-4'-phosphopantothenate (pantothenate binding site structure involving residues E249, Y262, F247, F259, Y258, and F244, located at the distal end of a large surface groove, induced fit binding mechanism, overview) [Ivey 2004]; ATP + N-alkylpantothenamides -> ADP + ? (growth-inhibiting anti-metabolite, modeling into the active site structure) [Ivey 2004]; ATP + N-heptylpantothenamide -> ADP + N-heptylpantothenamide 4-phosphate [Ivey 2004]; ATP + N-pentylpantothenamide -> ADP + N-pentylpantothenamide 4-phosphate [Ivey 2004]; no acivity with hopantenate, formation of a pantothenate kinase-ADP-pantothenate ternary complex [Ivey 2004]; ATP + pantothenate -> ADP + (R)-4'-phosphopantothenate [Spry 2008]; pantothenate + ATP -> phosphopantothenate + ADP [Chetnani 2009]; ATP + (2R)-2,4-dihydroxy-3,3-dimethyl-N-(3-oxo-3-[[(piperidin-4-yl)methyl]amino]propyl)butanamide -> ADP + (3R)-3-hydroxy-2,2-dimethyl-4-oxo-4-[(3-oxo-3-[[(piperidin-4-yl)methyl]amino]propyl)amino]butyl dihydrogen phosphate [Awuah 2014]; ATP + (2R)-2,4-dihydroxy-3,3-dimethyl-N-(3-oxo-3-[[2-(piperazin-1-yl)ethyl]amino]propyl)butanamide -> ADP + (3R)-3-hydroxy-2,2-dimethyl-4-oxo-4-[(3-oxo-3-[[2-(piperazin-1-yl)ethyl]amino]propyl)amino]butyl dihydrogen phosphate [Awuah 2014]; ATP + (2R)-2,4-dihydroxy-3,3-dimethyl-N-(3-oxo-3-[[2-(pyridin-2-yl)ethyl]amino]propyl)butanamide -> ADP + (3R)-3-hydroxy-2,2-dimethyl-4-oxo-4-[(3-oxo-3-[[2-(pyridin-2-yl)ethyl]amino]propyl)amino]butyl dihydrogen phosphate [Awuah 2014]; ATP + (2R)-2,4-dihydroxy-3,3-dimethyl-N-(3-[[2-oxo-2-(pentylamino)ethyl]amino]propyl)butanamide -> ADP + N2-(3-[[(2R)-2-hydroxy-3,3-dimethyl-4-(phosphonooxy)butanoyl]amino]propyl)-N-pentylglycinamide [Awuah 2014]; ATP + (2R)-2,4-dihydroxy-3,3-dimethyl-N-(3-[[3-(morpholin-4-yl)propyl]amino]-3-oxopropyl)butanamide -> ADP + (3R)-3-hydroxy-2,2-dimethyl-4-[(3-[[3-(morpholin-4-yl)propyl]amino]-3-oxopropyl)amino]-4-oxobutyl dihydrogen phosphate [Awuah 2014]
Substrates and products in Escherichia coli: ATP + (2R)-2,4-dihydroxy-3,3-dimethyl-N-[(1-pentyl-1H-1,2,3-triazol-4-yl)methyl]butanamide -> ADP + (3R)-3-hydroxy-2,2-dimethyl-4-oxo-4-[[(1-pentyl-1H-1,2,3-triazol-4-yl)methyl]amino]butyl dihydrogen phosphate [Awuah 2014]; ATP + (2R)-2,4-dihydroxy-3,3-dimethyl-N-[3-(1-propyl-1H-1,2,3-triazol-4-yl)propyl]butanamide -> ADP + (3R)-3-hydroxy-2,2-dimethyl-4-oxo-4-[[3-(1-propyl-1H-1,2,3-triazol-4-yl)propyl]amino]butyl dihydrogen phosphate [Awuah 2014]; ATP + (2R)-2,4-dihydroxy-3,3-dimethyl-N-[3-oxo-3-(pentylamino)propyl]butanamide -> ADP + N3-[(2R)-2-hydroxy-3,3-dimethyl-4-(phosphonooxy)butanoyl]-N-pentyl-beta-alaninamide [Awuah 2014]; ATP + (2R)-2,4-dihydroxy-3,3-dimethyl-N-[3-oxo-3-(phenylamino)propyl]butanamide -> ADP + N3-[(2R)-2-hydroxy-3,3-dimethyl-4-(phosphonooxy)butanoyl]-N-phenyl-beta-alaninamide [Awuah 2014]; ATP + (2R)-2,4-dihydroxy-3,3-dimethyl-N-[3-oxo-3-(pyrimidin-4-ylamino)propyl]butanamide -> ADP + (3R)-3-hydroxy-2,2-dimethyl-4-oxo-4-([3-oxo-3-[(pyrimidin-4-yl)amino]propyl]amino)butyl dihydrogen phosphate [Awuah 2014]; ATP + (2R)-2,4-dihydroxy-3,3-dimethyl-N-[3-oxo-3-[(3-phenylpropyl)amino]propyl]butanamide -> ADP + N3-[(2R)-2-hydroxy-3,3-dimethyl-4-(phosphonooxy)butanoyl]-N-(3-phenylpropyl)-beta-alaninamide [Awuah 2014]; ATP + (2R)-2,4-dihydroxy-3,3-dimethyl-N-[3-oxo-3-[(pyridin-2-ylmethyl)amino]propyl]butanamide -> ADP + (3R)-3-hydroxy-2,2-dimethyl-4-oxo-4-[(3-oxo-3-[[(pyridin-2-yl)methyl]amino]propyl)amino]butyl dihydrogen phosphate [Awuah 2014]; ATP + (2R)-2,4-dihydroxy-3,3-dimethyl-N-[3-oxo-3-[(pyridin-3-ylmethyl)amino]propyl]butanamide -> ADP + (3R)-3-hydroxy-2,2-dimethyl-4-oxo-4-[(3-oxo-3-[[(pyridin-3-yl)methyl]amino]propyl)amino]butyl dihydrogen phosphate [Awuah 2014]; ATP + (2R)-2,4-dihydroxy-3,3-dimethyl-N-[3-oxo-3-[(pyridin-4-ylmethyl)amino]propyl]butanamide -> ADP + (3R)-3-hydroxy-2,2-dimethyl-4-oxo-4-[(3-oxo-3-[[(pyridin-4-yl)methyl]amino]propyl)amino]butyl dihydrogen phosphate [Awuah 2014]; ATP + (2R)-2,4-dihydroxy-3,3-dimethyl-N-[3-[(3-methylpyridin-2-yl)amino]-3-oxopropyl]butanamide -> ADP + (3R)-4-([3-[(3-aminopyridin-2-yl)amino]-3-oxopropyl]amino)-3-hydroxy-2,2-dimethyl-4-oxobutyl dihydrogen phosphate [Awuah 2014]; ATP + (2R)-2,4-dihydroxy-N-(3-[[3-(1H-imidazol-1-yl)propyl]amino]-3-oxopropyl)-3,3-dimethylbutanamide -> ADP + (3R)-3-hydroxy-4-[(3-[[3-(1H-imidazol-1-yl)propyl]amino]-3-oxopropyl)amino]-2,2-dimethyl-4-oxobutyl dihydrogen phosphate [Awuah 2014]; ATP + (2R)-N-[3-(1,3-dihydro-2H-isoindol-2-yl)-3-oxopropyl]-2,4-dihydroxy-3,3-dimethylbutanamide -> ADP + (3R)-4-[[3-(1,3-dihydro-2H-isoindol-2-yl)-3-oxopropyl]amino]-3-hydroxy-2,2-dimethyl-4-oxobutyl dihydrogen phosphate [Awuah 2014]
Substrates and products in Escherichia coli: ATP + (2R)-N-[3-(2,3-dihydro-1H-indol-1-yl)-3-oxopropyl]-2,4-dihydroxy-3,3-dimethylbutanamide -> ADP + (3R)-4-[[3-(2,3-dihydro-1H-indol-1-yl)-3-oxopropyl]amino]-3-hydroxy-2,2-dimethyl-4-oxobutyl dihydrogen phosphate [Awuah 2014]; ATP + (2R)-N-[3-(benzylamino)-3-oxopropyl]-2,4-dihydroxy-3,3-dimethylbutanamide -> ADP + N-benzyl-N3-[(2R)-2-hydroxy-3,3-dimethyl-4-(phosphonooxy)butanoyl]-beta-alaninamide [Awuah 2014]; ATP + (2R)-N-[3-[(2-butanamidoethyl)amino]-3-oxopropyl]-2,4-dihydroxy-3,3-dimethylbutanamide -> ADP + N-(2-butanamidoethyl)-N3-[(2R)-2-hydroxy-3,3-dimethyl-4-(phosphonooxy)butanoyl]-beta-alaninamide [Awuah 2014]; ATP + (2S)-2-hydroxy-3-(hydroxymethyl)-3-methyl-N-[3-oxo-3-(pentylamino)propyl]pentanamide -> ADP + N3-[(2S,3S)-2-hydroxy-3-methyl-3-[(phosphonooxy)methyl]pentanoyl]-N-pentyl-beta-alaninamide [Awuah 2014]; ATP + (2S)-3-ethyl-2-hydroxy-3-(hydroxymethyl)-N-[3-oxo-3-(pentylamino)propyl]hept-6-ynamide -> ADP + N3-[(2S,3S)-3-ethyl-2-hydroxy-3-[(phosphonooxy)methyl]hept-6-ynoyl]-N-pentyl-beta-alaninamide [Awuah 2014]; ATP + (2S)-3-ethyl-2-hydroxy-3-(hydroxymethyl)-N-[3-oxo-3-(pentylamino)propyl]hex-5-enamide -> ADP + N3-[(2S)-3-ethyl-2-hydroxy-3-[(phosphonooxy)methyl]hex-5-enoyl]-N-pentyl-beta-alaninamide [Awuah 2014]; ATP + (2S)-3-ethyl-2-hydroxy-3-(hydroxymethyl)-N-[3-oxo-3-(pentylamino)propyl]pentanamide -> ADP + N3-[(2S)-3-ethyl-2-hydroxy-3-[(phosphonooxy)methyl]pentanoyl]-N-pentyl-beta-alaninamide [Awuah 2014]; ATP + 3-[[(2R)-2,4-dihydroxy-3,3-dimethylbutanoyl]amino]-2-(pentylamino)propanoate -> ADP + 3-[[(2R)-2-hydroxy-3,3-dimethyl-4-(phosphonooxy)butanoyl]amino]-2-(pentylamino)propanoate [Awuah 2014]; ATP + N-[(2R)-2,4-dihydroxy-3,3-dimethylbutanoyl]-beta-alanyl-N-pentylglycinamide -> ADP + N-[(2R)-2-hydroxy-3,3-dimethyl-4-(phosphonooxy)butanoyl]-beta-alanyl-N-pentylglycinamide [Awuah 2014]; ATP + pantheteine -> ? [Awuah 2014]
Cofactors in Escherichia coli: ATP [Virga 2006, Das 2006, Chen 2006]; ATP (three-dimensional binding site structure, Arg243 is involved) [Ivey 2004]
Metals and ions in Escherichia coli: Mg2+ [Brown 1959, Vallari 1987, Virga 2006]; Mg2+ (coordinated by the nucleotide beta- and gamma-phosphates and the side chains of Ser102 and Glu199, required for ATP but not for ADP binding) [Ivey 2004]
Activators (+) in Escherichia coli: dithiothreitol (activation) [Vallari 1987]
Inhibitors (-) in Escherichia coli: acetoacetyl-CoA [Vallari 1987]; acetyl-CoA [Vallari 1987]; ADP [Vallari 1987]; AMP [Vallari 1987]; CoA (in vitro; in vivo; kinetics) [Vallari 1987]; dephospho-CoA (not) [Vallari 1987]; malonyl-CoA [Vallari 1987]; not inhibitory: 3',5'-ADP; not inhibitory: cAMP, NADH, NADPH, CoA:glutathione disulfide; not inhibitory: NAD+ [Vallari 1987]; palmitoyl-CoA [Vallari 1987]; pantetheine 4'-phosphate (not) [Vallari 1987]; succinyl-CoA [Vallari 1987]; (R)-3-azido-4,4-dimethyl-dihydro-furan-2-one [Virga 2006]; (R)-4-(2,4-dihydroxy-3,3-dimethyl-butyrylamino)-butyric acid (29.4% inhibition at 0.1 mM, purified enzyme) [Virga 2006]; (R)-4-(2-amino-4-hydroxy-3,3-dimethyl-butyrylamino)-butyric acid (11% inhibition at 0.1 mM, purified enzyme) [Virga 2006]; (R)-4-(2-azido-4-hydroxy-3,3-dimethyl-butyrylamino)-butyric acid [Virga 2006]; (S)-4-(2,4-dihydroxy-3,3-dimethyl-butyrylamino)-butyric acid (12.5% inhibition at 0.1 mM, purified enzyme) [Virga 2006]; (S)-trifluoro-methanesulfonic acid 4,4-dimethyl-2-oxo-tetrahydro-furan-3-yl-ester [Virga 2006]; 2,4-dihydroxy-3,3-dimethyl N-(2-heptylcarbamoyl-ethyl)-butyramide (76.4% inhibition at 0.1 mM, purified enzyme) [Virga 2006]; 2,4-dihydroxy-3,3-dimethyl N-(2-isobutylcarbamoyl-ethyl)-butyramide (71.2% inhibition at 0.1 mM, purified enzyme) [Virga 2006]; 2,4-dihydroxy-3,3-dimethyl N-(2-pentylcarbamoyl-ethyl)-butyramide (72.2% inhibition at 0.1 mM, purified enzyme) [Virga 2006]; 2,4-dihydroxy-3,3-dimethyl N-(2-phenethylcarbamoyl-ethyl)-butyramide (57.8% inhibition at 0.1 mM, purified enzyme) [Virga 2006]; 2,4-dihydroxy-3,3-dimethyl N-(2-propylcarbamoylethyl)-butyramide (82.5% inhibition at 0.1 mM, purified enzyme) [Virga 2006]; 2,4-dihydroxy-3,3-dimethyl N-(2-[1-methyl-3-phenyl-propylcarbamoyl]-ethyl)-butyramide (71.7% inhibition at 0.1 mM, purified enzyme) [Virga 2006]; 2,4-dihydroxy-3,3-dimethyl N-(2-[2-(3,4-dimethoxy-phenyl)-ethylcarbamoyl]-ethyl)-butyramide (44.2% inhibition at 0.1 mM, purified enzyme) [Virga 2006]; 2,4-dihydroxy-3,3-dimethyl N-(2-[3,4,5-trimethoxy-benzylcarbamoyl]-ethyl)-butyramide (33.4% inhibition at 0.1 mM, purified enzyme) [Virga 2006]; 2,4-dihydroxy-3,3-dimethyl N-[2-(2,6,6-trimethylbicyclo[3.1.1]hept-3-ylcarbamoyl)-ethyl]-butyramide (3.0% inhibition at 0.1 mM, purified enzyme) [Virga 2006]; 2,4-dihydroxy-3,3-dimethyl N-[2-(2-ethoxy-ethylcarbamoyl)-ethyl]-butyramide (28.6% inhibition at 0.1 mM, purified enzyme) [Virga 2006]; 2,4-dihydroxy-3,3-dimethyl N-[2-(2-ethylsulfanylethylcarbamoyl)-ethyl]-butyramide (53.7% inhibition at 0.1 mM, purified enzyme) [Virga 2006]
Inhibitors (-) in Escherichia coli: 2,4-dihydroxy-3,3-dimethyl N-[2-(2-methylsulfanylethylcarbamoyl)-ethyl]-butyramide (61.9% inhibition at 0.1 mM, purified enzyme) [Virga 2006]; 2,4-dihydroxy-3,3-dimethyl N-[2-(2-morpholin-4-yl-ethylcarbamoyl)-ethyl]-butyramide (10.7% inhibition at 0.1 mM, purified enzyme) [Virga 2006]; 2,4-dihydroxy-3,3-dimethyl N-[2-(3,7-dimethylocta-2,6-dienylcarbamoyl)-ethyl]-butyramide (90.6% inhibition at 0.1 mM, purified enzyme) [Virga 2006]; 2,4-dihydroxy-3,3-dimethyl N-[2-(3-ethoxy-propylcarbamoyl)-ethyl]-butyramide (32.3% inhibition at 0.1 mM, purified enzyme) [Virga 2006]; 2,4-dihydroxy-3,3-dimethyl N-[2-(3-methylsulfanylpropylcarbamoyl)-ethyl]-butyramide (54.3% inhibition at 0.1 mM, purified enzyme) [Virga 2006]; 2,4-dihydroxy-3,3-dimethyl N-[2-(4-methoxy-benzylcarbamoyl)-ethyl]-3,3-dimethyl-butyramide (55.7% inhibition at 0.1 mM, purified enzyme) [Virga 2006]; 2,4-dihydroxy-3,3-dimethyl N-[3-(4-benzyl-piperazin-1-yl)-3-oxo-propyl]-butyramide (7.3% inhibition at 0.1 mM, purified enzyme) [Virga 2006]; 2,4-dihydroxy-N-[2-(2-hydroxy-ethylcarbamoyl)-ethyl]-3,3-dimethyl-butyramide (3.4% inhibition at 0.1 mM, purified enzyme) [Virga 2006]; 2,4-dihydroxy-N-[2-(2-methoxy-ethylcarbamoyl)-ethyl]-3,3-dimethyl-butyramide (28.7% inhibition at 0.1 mM, purified enzyme) [Virga 2006]; 2,4-dihydroxy-N-[2-(3-hydroxy-propylcarbamoyl)-ethyl]-3,3-dimethyl-butyramide (i.e. pantothenol, 11.5% inhibition at 0.1 mM, purified enzyme) [Virga 2006]; 2,4-dihydroxy-N-[2-(3-methoxy-propylcarbamoyl)-ethyl]-3,3-dimethyl-butyramide (38.6% inhibition at 0.1 mM, purified enzyme) [Virga 2006]; structural features required for enzyme inhibition, overview [Virga 2006]; coenzyme A (allosteric regulator, feedback inhibition) [Ivey 2004]; no inhibition by hopantenate [Ivey 2004]; N-heptylpantothenamide (competitive to pantothenate) [Ivey 2004]; N-pentylpantothenamide (competitive to pantothenate) [Ivey 2004]; CoA (feedback inhibitor) [Das 2006]; CoA (competitive) [Spry 2008]; inhibition by CoA thioesters [Spry 2008]
KM in Escherichia coli: 0.009 mM for pantothenate [Vallari 1987]; 0.225 mM for ATP (pH 7.4, 25°C) [Vallari 1987]; 0.225 mM for ATP (ATP in form of MgATP2-) [Vallari 1987]; 0.041 mM for (R)-pantothenate (pH 7.5, 37°C, recombinant His-tagged enzyme) [Ivey 2004]; 0.124 mM for N-heptylpantothenamide (pH 7.5, 37°C, recombinant His-tagged enzyme) [Ivey 2004]; 0.14 mM for N-pentylpantothenamide (pH 7.5, 37°C, recombinant His-tagged enzyme) [Ivey 2004]; 0.136 mM for pantothenate [Spry 2008]; 0.115 mM for ATP (Tris-HCl buffer, pH 8.0) [Chetnani 2009]; 0.406 mM for ATP (citrate buffer, pH 6.0) [Chetnani 2009]; 0.021 mM for (R)-pantothenate (at pH 7.6, temperature not specified in the publication) [Awuah 2014]; 0.022 mM for (2R)-2,4-dihydroxy-N-(3-[[3-(1H-imidazol-1-yl)propyl]amino]-3-oxopropyl)-3,3-dimethylbutanamide (at pH 7.6, temperature not specified in the publication) [Awuah 2014]; 0.032 mM for (2R)-2,4-dihydroxy-3,3-dimethyl-N-[3-oxo-3-[(3-phenylpropyl)amino]propyl]butanamide (at pH 7.6, temperature not specified in the publication) [Awuah 2014]; 0.033 mM for (2R)-2,4-dihydroxy-3,3-dimethyl-N-[3-oxo-3-[(pyridin-3-ylmethyl)amino]propyl]butanamide (at pH 7.6, temperature not specified in the publication) [Awuah 2014]; 0.036 mM for (2R)-2,4-dihydroxy-3,3-dimethyl-N-[3-oxo-3-(pentylamino)propyl]butanamide (at pH 7.6, temperature not specified in the publication) [Awuah 2014]; 0.039 mM for (2R)-2,4-dihydroxy-3,3-dimethyl-N-[3-[(3-methylpyridin-2-yl)amino]-3-oxopropyl]butanamide (at pH 7.6, temperature not specified in the publication) [Awuah 2014]; 0.043 mM for (2R)-2,4-dihydroxy-3,3-dimethyl-N-[3-oxo-3-(phenylamino)propyl]butanamide (at pH 7.6, temperature not specified in the publication) [Awuah 2014]; 0.05 mM for (2R)-2,4-dihydroxy-3,3-dimethyl-N-[3-oxo-3-[(pyridin-2-ylmethyl)amino]propyl]butanamide (at pH 7.6, temperature not specified in the publication) [Awuah 2014]; 0.06 mM for pantheteine (at pH 7.6, temperature not specified in the publication) [Awuah 2014]; 0.067 mM for (2R)-N-[3-(benzylamino)-3-oxopropyl]-2,4-dihydroxy-3,3-dimethylbutanamide (at pH 7.6, temperature not specified in the publication) [Awuah 2014]; 0.11 mM for (2R)-2,4-dihydroxy-3,3-dimethyl-N-(3-oxo-3-[[2-(pyridin-2-yl)ethyl]amino]propyl)butanamide (at pH 7.6, temperature not specified in the publication) [Awuah 2014]; 0.11 mM for (2S)-3-ethyl-2-hydroxy-3-(hydroxymethyl)-N-[3-oxo-3-(pentylamino)propyl]hept-6-ynamide (at pH 7.6, temperature not specified in the publication) [Awuah 2014]; 0.12 mM for N-[(2R)-2,4-dihydroxy-3,3-dimethylbutanoyl]-beta-alanyl-N-pentylglycinamide (at pH 7.6, temperature not specified in the publication) [Awuah 2014]
KM in Escherichia coli: 0.13 mM for (2R)-2,4-dihydroxy-3,3-dimethyl-N-[3-oxo-3-[(pyridin-4-ylmethyl)amino]propyl]butanamide (at pH 7.6, temperature not specified in the publication) [Awuah 2014]; 0.19 mM for (2R)-2,4-dihydroxy-3,3-dimethyl-N-[(1-pentyl-1H-1,2,3-triazol-4-yl)methyl]butanamide (at pH 7.6, temperature not specified in the publication) [Awuah 2014]; 0.2 mM for (2R)-N-[3-(1,3-dihydro-2H-isoindol-2-yl)-3-oxopropyl]-2,4-dihydroxy-3,3-dimethylbutanamide (at pH 7.6, temperature not specified in the publication) [Awuah 2014]; 0.23 mM for (2S)-2-hydroxy-3-(hydroxymethyl)-3-methyl-N-[3-oxo-3-(pentylamino)propyl]pentanamide (at pH 7.6, temperature not specified in the publication) [Awuah 2014]; 0.24 mM for (2R)-N-[3-[(2-butanamidoethyl)amino]-3-oxopropyl]-2,4-dihydroxy-3,3-dimethylbutanamide (at pH 7.6, temperature not specified in the publication) [Awuah 2014]; 0.35 mM for (2R)-2,4-dihydroxy-3,3-dimethyl-N-(3-[[3-(morpholin-4-yl)propyl]amino]-3-oxopropyl)butanamide (at pH 7.6, temperature not specified in the publication) [Awuah 2014]; 0.4 mM for (2R)-N-[3-(2,3-dihydro-1H-indol-1-yl)-3-oxopropyl]-2,4-dihydroxy-3,3-dimethylbutanamide (at pH 7.6, temperature not specified in the publication) [Awuah 2014]; 0.45 mM for (2R)-2,4-dihydroxy-3,3-dimethyl-N-[3-oxo-3-(pyrimidin-4-ylamino)propyl]butanamide (at pH 7.6, temperature not specified in the publication) [Awuah 2014]; 0.59 mM for (2S)-3-ethyl-2-hydroxy-3-(hydroxymethyl)-N-[3-oxo-3-(pentylamino)propyl]hex-5-enamide (at pH 7.6, temperature not specified in the publication) [Awuah 2014]; 0.7 mM for 3-[[(2R)-2,4-dihydroxy-3,3-dimethylbutanoyl]amino]-2-(pentylamino)propanoate (at pH 7.6, temperature not specified in the publication) [Awuah 2014]; 1 mM for (2R)-2,4-dihydroxy-3,3-dimethyl-N-[3-(1-propyl-1H-1,2,3-triazol-4-yl)propyl]butanamide (at pH 7.6, temperature not specified in the publication) [Awuah 2014]; 1 mM for (2R)-2,4-dihydroxy-3,3-dimethyl-N-(3-oxo-3-[[(piperidin-4-yl)methyl]amino]propyl)butanamide (at pH 7.6, temperature not specified in the publication) [Awuah 2014]; 1 mM for (2R)-2,4-dihydroxy-3,3-dimethyl-N-(3-oxo-3-[[2-(piperazin-1-yl)ethyl]amino]propyl)butanamide (at pH 7.6, temperature not specified in the publication) [Awuah 2014]; 1.2 mM for (2S)-3-ethyl-2-hydroxy-3-(hydroxymethyl)-N-[3-oxo-3-(pentylamino)propyl]hex-5-enamide (at pH 7.6, temperature not specified in the publication) [Awuah 2014]; 1.2 mM for (2R)-2,4-dihydroxy-3,3-dimethyl-N-(3-[[2-oxo-2-(pentylamino)ethyl]amino]propyl)butanamide (at pH 7.6, temperature not specified in the publication) [Awuah 2014]
kcat in Escherichia coli: 0.071 s-1 for ATP (citrate buffer, pH 6.0) [Chetnani 2009]; 1.14 s-1 for ATP (Tris-HCl buffer, pH 8.0) [Chetnani 2009]; 0.13 s-1 for (2R)-2,4-dihydroxy-3,3-dimethyl-N-(3-[[2-oxo-2-(pentylamino)ethyl]amino]propyl)butanamide (at pH 7.6, temperature not specified in the publication) [Awuah 2014]; 0.18 s-1 for (2R)-N-[3-(2,3-dihydro-1H-indol-1-yl)-3-oxopropyl]-2,4-dihydroxy-3,3-dimethylbutanamide (at pH 7.6, temperature not specified in the publication) [Awuah 2014]; 0.23 s-1 for 3-[[(2R)-2,4-dihydroxy-3,3-dimethylbutanoyl]amino]-2-(pentylamino)propanoate (at pH 7.6, temperature not specified in the publication) [Awuah 2014]; 0.28 s-1 for (2S)-3-ethyl-2-hydroxy-3-(hydroxymethyl)-N-[3-oxo-3-(pentylamino)propyl]hex-5-enamide (at pH 7.6, temperature not specified in the publication) [Awuah 2014]; 0.45 s-1 for (2R)-N-[3-(1,3-dihydro-2H-isoindol-2-yl)-3-oxopropyl]-2,4-dihydroxy-3,3-dimethylbutanamide (at pH 7.6, temperature not specified in the publication) [Awuah 2014]; 0.46 s-1 for (2R)-2,4-dihydroxy-N-(3-[[3-(1H-imidazol-1-yl)propyl]amino]-3-oxopropyl)-3,3-dimethylbutanamide (at pH 7.6, temperature not specified in the publication) [Awuah 2014]; 0.49 s-1 for (2R)-2,4-dihydroxy-3,3-dimethyl-N-[3-(1-propyl-1H-1,2,3-triazol-4-yl)propyl]butanamide (at pH 7.6, temperature not specified in the publication) [Awuah 2014]; 0.75 s-1 for (2R)-2,4-dihydroxy-3,3-dimethyl-N-(3-oxo-3-[[2-(piperazin-1-yl)ethyl]amino]propyl)butanamide (at pH 7.6, temperature not specified in the publication) [Awuah 2014]; 0.78 s-1 for (2R)-2,4-dihydroxy-3,3-dimethyl-N-[3-[(3-methylpyridin-2-yl)amino]-3-oxopropyl]butanamide (at pH 7.6, temperature not specified in the publication) [Awuah 2014]; 0.89 s-1 for (2S)-3-ethyl-2-hydroxy-3-(hydroxymethyl)-N-[3-oxo-3-(pentylamino)propyl]hex-5-enamide (at pH 7.6, temperature not specified in the publication) [Awuah 2014]; 0.93 s-1 for (2R)-2,4-dihydroxy-3,3-dimethyl-N-[3-oxo-3-(pentylamino)propyl]butanamide (at pH 7.6, temperature not specified in the publication) [Awuah 2014]; 0.94 s-1 for (2R)-2,4-dihydroxy-3,3-dimethyl-N-[3-oxo-3-[(pyridin-4-ylmethyl)amino]propyl]butanamide (at pH 7.6, temperature not specified in the publication) [Awuah 2014]; 0.96 s-1 for (2R)-2,4-dihydroxy-3,3-dimethyl-N-[(1-pentyl-1H-1,2,3-triazol-4-yl)methyl]butanamide (at pH 7.6, temperature not specified in the publication) [Awuah 2014]; 1.02 s-1 for (2R)-2,4-dihydroxy-3,3-dimethyl-N-[3-oxo-3-(phenylamino)propyl]butanamide (at pH 7.6, temperature not specified in the publication) [Awuah 2014]
kcat in Escherichia coli: 1.02 s-1 for (2R)-2,4-dihydroxy-3,3-dimethyl-N-[3-oxo-3-[(pyridin-2-ylmethyl)amino]propyl]butanamide (at pH 7.6, temperature not specified in the publication) [Awuah 2014]; 1.03 s-1 for pantheteine (at pH 7.6, temperature not specified in the publication) [Awuah 2014]; 1.03 s-1 for (2R)-2,4-dihydroxy-3,3-dimethyl-N-(3-[[3-(morpholin-4-yl)propyl]amino]-3-oxopropyl)butanamide (at pH 7.6, temperature not specified in the publication) [Awuah 2014]; 1.04 s-1 for (2S)-3-ethyl-2-hydroxy-3-(hydroxymethyl)-N-[3-oxo-3-(pentylamino)propyl]hept-6-ynamide (at pH 7.6, temperature not specified in the publication) [Awuah 2014]; 1.07 s-1 for (R)-pantothenate (at pH 7.6, temperature not specified in the publication) [Awuah 2014]; 1.09 s-1 for (2R)-N-[3-[(2-butanamidoethyl)amino]-3-oxopropyl]-2,4-dihydroxy-3,3-dimethylbutanamide (at pH 7.6, temperature not specified in the publication) [Awuah 2014]; 1.12 s-1 for N-[(2R)-2,4-dihydroxy-3,3-dimethylbutanoyl]-beta-alanyl-N-pentylglycinamide (at pH 7.6, temperature not specified in the publication) [Awuah 2014]; 1.13 s-1 for (2R)-2,4-dihydroxy-3,3-dimethyl-N-[3-oxo-3-[(3-phenylpropyl)amino]propyl]butanamide (at pH 7.6, temperature not specified in the publication) [Awuah 2014]; 1.15 s-1 for (2R)-N-[3-(benzylamino)-3-oxopropyl]-2,4-dihydroxy-3,3-dimethylbutanamide (at pH 7.6, temperature not specified in the publication) [Awuah 2014]; 1.15 s-1 for (2R)-2,4-dihydroxy-3,3-dimethyl-N-(3-oxo-3-[[2-(pyridin-2-yl)ethyl]amino]propyl)butanamide (at pH 7.6, temperature not specified in the publication) [Awuah 2014]; 1.17 s-1 for (2S)-2-hydroxy-3-(hydroxymethyl)-3-methyl-N-[3-oxo-3-(pentylamino)propyl]pentanamide (at pH 7.6, temperature not specified in the publication) [Awuah 2014]; 1.19 s-1 for (2R)-2,4-dihydroxy-3,3-dimethyl-N-(3-oxo-3-[[(piperidin-4-yl)methyl]amino]propyl)butanamide (at pH 7.6, temperature not specified in the publication) [Awuah 2014]; 1.24 s-1 for (2R)-2,4-dihydroxy-3,3-dimethyl-N-[3-oxo-3-[(pyridin-3-ylmethyl)amino]propyl]butanamide (at pH 7.6, temperature not specified in the publication) [Awuah 2014]; 1.44 s-1 for (2R)-2,4-dihydroxy-3,3-dimethyl-N-[3-oxo-3-(pyrimidin-4-ylamino)propyl]butanamide (at pH 7.6, temperature not specified in the publication) [Awuah 2014]
kcat/KM in Escherichia coli: 0.17 mM-1 s-1 for ATP (citrate buffer, pH 6.0) [Chetnani 2009]; 9.91 mM-1 s-1 for ATP (Tris-HCl buffer, pH 8.0) [Chetnani 2009]; 0.1 mM-1 s-1 for (2R)-2,4-dihydroxy-3,3-dimethyl-N-(3-[[2-oxo-2-(pentylamino)ethyl]amino]propyl)butanamide (at pH 7.6, temperature not specified in the publication) [Awuah 2014]; 0.2 mM-1 s-1 for (2S)-3-ethyl-2-hydroxy-3-(hydroxymethyl)-N-[3-oxo-3-(pentylamino)propyl]hex-5-enamide (at pH 7.6, temperature not specified in the publication) [Awuah 2014]; 0.3 mM-1 s-1 for 3-[[(2R)-2,4-dihydroxy-3,3-dimethylbutanoyl]amino]-2-(pentylamino)propanoate (at pH 7.6, temperature not specified in the publication) [Awuah 2014]; 0.3 mM-1 s-1 for (2R)-2,4-dihydroxy-3,3-dimethyl-N-(3-oxo-3-[[2-(piperazin-1-yl)ethyl]amino]propyl)butanamide (at pH 7.6, temperature not specified in the publication) [Awuah 2014]; 0.4 mM-1 s-1 for (2R)-N-[3-(2,3-dihydro-1H-indol-1-yl)-3-oxopropyl]-2,4-dihydroxy-3,3-dimethylbutanamide (at pH 7.6, temperature not specified in the publication) [Awuah 2014]; 0.5 mM-1 s-1 for (2R)-2,4-dihydroxy-3,3-dimethyl-N-[3-(1-propyl-1H-1,2,3-triazol-4-yl)propyl]butanamide (at pH 7.6, temperature not specified in the publication) [Awuah 2014]; 0.5 mM-1 s-1 for (2R)-2,4-dihydroxy-3,3-dimethyl-N-(3-oxo-3-[[(piperidin-4-yl)methyl]amino]propyl)butanamide (at pH 7.6, temperature not specified in the publication) [Awuah 2014]; 1.5 mM-1 s-1 for (2S)-3-ethyl-2-hydroxy-3-(hydroxymethyl)-N-[3-oxo-3-(pentylamino)propyl]hex-5-enamide (at pH 7.6, temperature not specified in the publication) [Awuah 2014]; 1.9 mM-1 s-1 for (2R)-N-[3-(1,3-dihydro-2H-isoindol-2-yl)-3-oxopropyl]-2,4-dihydroxy-3,3-dimethylbutanamide (at pH 7.6, temperature not specified in the publication) [Awuah 2014]; 2.9 mM-1 s-1 for (2R)-2,4-dihydroxy-3,3-dimethyl-N-(3-[[3-(morpholin-4-yl)propyl]amino]-3-oxopropyl)butanamide (at pH 7.6, temperature not specified in the publication) [Awuah 2014]; 3.2 mM-1 s-1 for (2R)-2,4-dihydroxy-3,3-dimethyl-N-[3-oxo-3-(pyrimidin-4-ylamino)propyl]butanamide (at pH 7.6, temperature not specified in the publication) [Awuah 2014]; 4.5 mM-1 s-1 for (2R)-N-[3-[(2-butanamidoethyl)amino]-3-oxopropyl]-2,4-dihydroxy-3,3-dimethylbutanamide (at pH 7.6, temperature not specified in the publication) [Awuah 2014]; 5.1 mM-1 s-1 for (2R)-2,4-dihydroxy-3,3-dimethyl-N-[(1-pentyl-1H-1,2,3-triazol-4-yl)methyl]butanamide (at pH 7.6, temperature not specified in the publication) [Awuah 2014]; 5.1 mM-1 s-1 for (2S)-2-hydroxy-3-(hydroxymethyl)-3-methyl-N-[3-oxo-3-(pentylamino)propyl]pentanamide (at pH 7.6, temperature not specified in the publication) [Awuah 2014]
kcat/KM in Escherichia coli: 7 mM-1 s-1 for (2R)-2,4-dihydroxy-3,3-dimethyl-N-[3-oxo-3-[(pyridin-4-ylmethyl)amino]propyl]butanamide (at pH 7.6, temperature not specified in the publication) [Awuah 2014]; 9 mM-1 s-1 for (2S)-3-ethyl-2-hydroxy-3-(hydroxymethyl)-N-[3-oxo-3-(pentylamino)propyl]hept-6-ynamide (at pH 7.6, temperature not specified in the publication) [Awuah 2014]; 10 mM-1 s-1 for N-[(2R)-2,4-dihydroxy-3,3-dimethylbutanoyl]-beta-alanyl-N-pentylglycinamide (at pH 7.6, temperature not specified in the publication) [Awuah 2014]; 11 mM-1 s-1 for (2R)-2,4-dihydroxy-3,3-dimethyl-N-(3-oxo-3-[[2-(pyridin-2-yl)ethyl]amino]propyl)butanamide (at pH 7.6, temperature not specified in the publication) [Awuah 2014]; 17 mM-1 s-1 for pantheteine (at pH 7.6, temperature not specified in the publication) [Awuah 2014]; 17 mM-1 s-1 for (2R)-N-[3-(benzylamino)-3-oxopropyl]-2,4-dihydroxy-3,3-dimethylbutanamide (at pH 7.6, temperature not specified in the publication) [Awuah 2014]; 20 mM-1 s-1 for (2R)-2,4-dihydroxy-3,3-dimethyl-N-[3-[(3-methylpyridin-2-yl)amino]-3-oxopropyl]butanamide (at pH 7.6, temperature not specified in the publication) [Awuah 2014]; 20 mM-1 s-1 for (2R)-2,4-dihydroxy-3,3-dimethyl-N-[3-oxo-3-[(pyridin-2-ylmethyl)amino]propyl]butanamide (at pH 7.6, temperature not specified in the publication) [Awuah 2014]; 21 mM-1 s-1 for (2R)-2,4-dihydroxy-N-(3-[[3-(1H-imidazol-1-yl)propyl]amino]-3-oxopropyl)-3,3-dimethylbutanamide (at pH 7.6, temperature not specified in the publication) [Awuah 2014]; 24 mM-1 s-1 for (2R)-2,4-dihydroxy-3,3-dimethyl-N-[3-oxo-3-(phenylamino)propyl]butanamide (at pH 7.6, temperature not specified in the publication) [Awuah 2014]; 26 mM-1 s-1 for (2R)-2,4-dihydroxy-3,3-dimethyl-N-[3-oxo-3-(pentylamino)propyl]butanamide (at pH 7.6, temperature not specified in the publication) [Awuah 2014]; 35 mM-1 s-1 for (2R)-2,4-dihydroxy-3,3-dimethyl-N-[3-oxo-3-[(3-phenylpropyl)amino]propyl]butanamide (at pH 7.6, temperature not specified in the publication) [Awuah 2014]; 38 mM-1 s-1 for (2R)-2,4-dihydroxy-3,3-dimethyl-N-[3-oxo-3-[(pyridin-3-ylmethyl)amino]propyl]butanamide (at pH 7.6, temperature not specified in the publication) [Awuah 2014]; 50 mM-1 s-1 for (R)-pantothenate (at pH 7.6, temperature not specified in the publication) [Awuah 2014]
Localisation in Escherichia coli: cytosol [Brown 1959, Vallari 1987]
Variants in Escherichia coli: F247V (less than 50% of catalytic activity of wild type, feedback resistant) [Rock 2003]; H177Q (less than 50% of catalytic activity of wild type, feedback resistant) [Rock 2003]; R106A (50% of catalytic activity of wild type, feedback resistant) [Rock 2003]; L236F (temperature-sensitive mutant, inactive above 39°C) [Chen 2006]; R315C (temperature-sensitive mutant, inactive above 39°C) [Chen 2006]; S176L (temperature-sensitive mutant, inactive above 39°C) [Chen 2006]
Subunits in Escherichia coli: dimer (crystal structure) [Yun 2000]; formation of a pantothenate kinase-ADP-pantothenate ternary complex, structure determination, pantothenate binding to the enzyme induces a significant conformational change in amino acids 243263, which form a lid that folds over the open pantothenate binding groove [Ivey 2004]; homodimer (2 * 36000, SDS-PAGE) [Das 2006]

References:
[Brown 1959] Brown, G.M. The metabolism of pantothenic acid (1959), J. Biol. Chem., 234, 370-378.
[Vallari 1987] Vallari, D.S.; Jackowski, S.; Rock, C.O. Regulation of pantothenate kinase by coenzyme A and its thioesters (1987), J. Biol. Chem., 262, 2468-2471.
[Yun 2000] Yun, M.; Park, C.G.; Kim, J.Y.; Rock, C.O.; Jackowski, S.; Park, H.W. Structural basis for the feedback regulation of Escherichia coli pantothenate kinase by coenzyme A (2000), J. Biol. Chem., 275, 28093-28099.
[Rock 2003] Rock, C.O.; Park, H.W.; Jackowski, S. Role of feedback regulation of pantothenate kinase (CoaA) in control of coenzyme A levels in Escherichia coli (2003), J. Bacteriol., 185, 3410-3415.
[Johnson 2004] Johnson, M.A.; Kuo, Y.M.; Westaway, S.K.; Parker, S.M.; Ching, K.H.; Gitschier, J.; Hayflick, S.J. Mitochondrial localization of human PANK2 and hypotheses of secondary iron accumulation in pantothenate kinase-associated neurodegeneration (2004), Ann. N. Y. Acad. Sci., 1012, 282-298.
[Virga 2006] Virga, K.G.; Zhang, Y.M.; Leonardi, R.; Ivey, R.A.; Hevener, K.; Park, H.W.; Jackowski, S.; Rock, C.O.; Lee, R.E. Structure-activity relationships and enzyme inhibition of pantothenamide-type pantothenate kinase inhibitors (2006), Bioorg. Med. Chem., 14, 1007-1020.
[Ivey 2004] Ivey, R.A.; Zhang, Y.M.; Virga, K.G.; Hevener, K.; Lee, R.E.; Rock, C.O.; Jackowski, S.; Park, H.W. The structure of the pantothenate kinase-ADP-pantothenate ternary complex reveals the relationship between the binding sites for substrate, allosteric regulator, and antimetabolites (2004), J. Biol. Chem., 279, 35622-35629.
[Zhang 2006] Zhang, Y.M.; Rock, C.O.; Jackowski, S. Biochemical properties of human pantothenate kinase 2 isoforms and mutations linked to pantothenate kinase-associated neurodegeneration (2006), J. Biol. Chem., 281, 107-114.
[Kotzbauer 2005] Kotzbauer, P.T.; Truax, A.C.; Trojanowski, J.Q.; Lee, V.M. Altered neuronal mitochondrial coenzyme A synthesis in neurodegeneration with brain iron accumulation caused by abnormal processing, stability, and catalytic activity of mutant pantothenate kinase 2 (2005), J. Neurosci., 25, 689-698.
[Das 2006] Das, S.; Kumar, P.; Bhor, V.; Surolia, A.; Vijayan, M. Invariance and variability in bacterial PanK: a study based on the crystal structure of Mycobacterium tuberculosis PanK (2006), Acta Crystallogr. Sect. D, 62, 628-638.
[Hartig 2006] Hartig, M.B.; Hoertnagel, K.; Garavaglia, B.; Zorzi, G.; Kmiec, T.; Klopstock, T.; Rostasy, K.; Svetel, M.; Kostic, V.S.; Schuelke, M.; Botz, E.; Weindl, A.; Novakovic, I.; Nardocci, N.; Prokisch, H.; Meitinger, T. Genotypic and phenotypic spectrum of PANK2 mutations in patients with neurodegeneration with brain iron accumulation (2006), Ann. Neurol., 59, 248-256.
[Chen 2006] Chen, X.; Shen, D.; Zhou, B. Analysis of the temperature-sensitive mutation of Escherichia coli pantothenate kinase reveals YbjN as a possible protein stabilizer (2006), Biochem. Biophys. Res. Commun., 345, 834-842.
[Leonardi 2007a] Leonardi, R.; Rock, C.O.; Jackowski, S.; Zhang, Y.M. Activation of human mitochondrial pantothenate kinase 2 by palmitoylcarnitine (2007), Proc. Natl. Acad. Sci. USA, 104, 1494-1499.
[Leonardi 2007b] Leonardi, R.; Zhang, Y.M.; Lykidis, A.; Rock, C.O.; Jackowski, S. Localization and regulation of mouse pantothenate kinase 2 (2007), FEBS Lett., 581, 4639-4644.
[Spry 2008] Spry, C.; Kirk, K.; Saliba, K.J. Coenzyme A biosynthesis: an antimicrobial drug target (2008), FEMS Microbiol. Rev., 32, 56-106.
[Chan 2008] Chan, K.Y.; Lam, C.W.; Lee, L.P.; Tong, S.F.; Yuen, Y.P. Pantothenate kinase-associated neurodegeneration in two Chinese children: identification of a novel PANK2 gene mutation (2008), Hong Kong Med. J., 14, 70-73.
[Hong 2007] Hong, B.S.; Senisterra, G.; Rabeh, W.M.; Vedadi, M.; Leonardi, R.; Zhang, Y.M.; Rock, C.O.; Jackowski, S.; Park, H.W. Crystal structures of human pantothenate kinases. Insights into allosteric regulation and mutations linked to a neurodegeneration disorder (2007), J. Biol. Chem., 282, 27984-27993.
[Kazek 2007] Kazek, B.; Jamroz, E.; Gencik, M.; Jezela Stanek, A.; Marszal, E.; Wojaczynska-Stanek, K. A novel PANK2 gene mutation: clinical and molecular characteristics of patients short communication (2007), J. Child Neurol., 22, 1256-1259.
[Wilfred 2007] Wilfred, B.R.; Wang, W.X.; Nelson, P.T. Energizing miRNA research: a review of the role of miRNAs in lipid metabolism, with a prediction that miR-103/107 regulates human metabolic pathways (2007), Mol. Genet. Metab., 91, 209-217.
[Schneider 2007] Schneider, S.A.; Walker, R.H.; Bhatia, K.P. The Huntingtons disease-like syndromes: what to consider in patients with a negative Huntingtons disease gene test (2007), Nat. Clin. Pract. Neurol., 3, 517-525.
[Saleheen 2007] Saleheen, D.; Ali, T.; Aly, Z.; Khealani, B.; Frossard, P.M. Novel mutation in the PANK2 gene leads to pantothenate kinase-associated neurodegeneration in a Pakistani family (2007), Pediatr. Neurol., 37, 296-298.
[Wong 2007] Wong, R.W.; Richa, D.C.; Hahn, P.; Green, W.R.; Dunaief, J.L. Iron toxicity as a potential factor in AMD (2007), Retina (Philadelphia, Pa. ), 27, 997-1003.
[Chetnani 2009] Chetnani, B.; Das, S.; Kumar, P.; Surolia, A.; Vijayan, M. Mycobacterium tuberculosis pantothenate kinase: possible changes in location of ligands during enzyme action (2009), Acta Crystallogr. Sect. D, 65, 312-325.
[Wu 2009] Wu, Z.; Li, C.; Lv, S.; Zhou, B. Pantothenate kinase-associated neurodegeneration: insights from a Drosophila model (2009), Hum. Mol. Genet., 18, 3659-3672.
[Doi 2009] Doi, H.; Koyano, S.; Miyatake, S.; Matsumoto, N.; Kameda, T.; Tomita, A.; Miyaji, Y.; Suzuki, Y.; Sawaishi, Y.; Kuroiwa, Y. Siblings with the adult-onset slowly progressive type of pantothenate kinase-associated neurodegeneration and a novel mutation, Ile346Ser, in PANK2: Clinical features and (99m)Tc-ECD brain perfusion SPECT findings (2009), J. Neurol. Sci., 290, 172-176.
[Leonardi 2010a] Leonardi, R.; Zhang, Y.M.; Yun, M.K.; Zhou, R.; Zeng, F.Y.; Lin, W.; Cui, J.; Chen, T.; Rock, C.O.; White, S.W.; Jackowski, S. Modulation of pantothenate kinase 3 activity by small molecules that interact with the substrate/allosteric regulatory domain (2010), Chem. Biol., 17, 892-902.
[Awuah 2014] Awuah, E.; Ma, E.; Hoegl, A.; Vong, K.; Habib, E.; Auclair, K. Exploring structural motifs necessary for substrate binding in the active site of Escherichia coli pantothenate kinase (2014), Bioorg. Med. Chem., 22, 3083-3090.
[Ogata 2016] Ogata, Y.; Chohnan, S. Prokaryotic type III pantothenate kinase enhances coenzyme A biosynthesis in Escherichia coli (2016), J. Gen. Appl. Microbiol., 61, 266-269.
[Subramanian 2016] Subramanian, C.; Yun, M.K.; Yao, J.; Sharma, L.K.; Lee, R.E.; White, S.W.; Jackowski, S.; Rock, C.O. Allosteric regulation of mammalian pantothenate kinase (2016), J. Biol. Chem., 291, 22302-22314 .
[Yao 2019] Yao, J.; Subramanian, C.; Rock, C.O.; Jackowski, S. Human pantothenate kinase 4 is a pseudo-pantothenate kinase (2019), Protein Sci., 28, 1031-1047 .